Organism: Paracoccus denitrificans (strain Pd 1222)

Sub-pathway: (R)-pantoate from 3-methyl-2-oxobutanoate
Step 1 of 2: 3-methyl-2-oxobutanoate hydroxymethyltransferase, gene panB (Pden_1657), UniProt A1B2L0, EC 2.1.2.11
  (6R)-5,10-methylene-5,6,7,8-tetrahydrofolate + 3-methyl-2-oxobutanoate + H2O = 2-dehydropantoate + (6S)-5,6,7,8-tetrahydrofolate [RHEA:11824]
  Cofactors: Mg(2+)
  Location: Cytoplasm
  Function: Catalyzes the reversible reaction in which hydroxymethyl group from 5,10-methylenetetrahydrofolate is transferred onto alpha-ketoisovalerate to form ketopantoate.
  Evidence for the pathway: by sequence model

Sub-pathway: (R)-pantothenate from (R)-pantoate and beta-alanine
Step 1 of 1: Pantothenate synthetase, gene panC (Pden_1658), UniProt A1B2L1, EC 6.3.2.1
  (R)-pantoate + beta-alanine + ATP = (R)-pantothenate + AMP + diphosphate + H(+) [RHEA:10912]
  Location: Cytoplasm
  Evidence for the pathway: by sequence model

Pathway: (R)-pantothenate biosynthesis (cofactor biosynthesis) in Paracoccus denitrificans (strain Pd 1222).
